A KEGG ortholog group

Reactions catalysed:
  (-)-Vestitone + NADPH + H+ <=> 7,2'-Dihydroxy-4'-methoxy-isoflavanol + NADP+ (R07737)

Pathways:
  Isoflavonoid biosynthesis (map00943)
  Metabolic pathways (map01100)
  Biosynthesis of secondary metabolites (map01110)

Modules:
  Pterocarpan biosynthesis, daidzein => medicarpin (M00942)

Functional classification:
  Enzymes > 1. Oxidoreductases > 1.1  Acting on the CH-OH group of donors > 1.1.1  With NAD+ or NADP+ as acceptor > 1.1.1.348  (3R)-2'-hydroxyisoflavanone reductase

The ortholog described above: vestitone reductase
KEGG ortholog K13265
Symbol: VR
EC: 1.1.1.348

References:
  Guo L and Paiva NL. Molecular cloning and expression of alfalfa (Medicago sativa L.) vestitone reductase, the penultimate enzyme in medicarpin biosynthesis. Arch Biochem Biophys 320:353-60 (1995) PMID:7625843
